Organism: Bos taurus
Type: enzyme
General function: Amino acid transport and metabolism

Associated metabolites:
Zinc

Protein: CPZ protein (gene CPZ, UniProt A3KN58, BMDBP02352)